Pathway: glycogen biosynthesis
Organism: Chlorobium luteolum (strain DSM 273 / BCRC 81028 / 2530) (Pelodictyon luteolum)

Class: Glycan biosynthesis

Member: Glycogen synthase, gene glgA (Plut_0220), UniProt Q3B6C3, EC 2.4.1.21
  [(1->4)-alpha-D-glucosyl](n) + ADP-alpha-D-glucose = [(1->4)-alpha-D-glucosyl](n+1) + ADP + H(+) [RHEA:18189]
  Function: Synthesizes alpha-1,4-glucan chains using ADP-glucose.
  Evidence for the pathway: by sequence model
